LINC02492 (Homo sapiens): relations recorded in Comparative Toxicogenomics Database

LINC02492 is affected by benzo[e]pyrene [PMID 30157460]; methapyrilene [PMID 30157460].